# DGAT2L6
Organism: Homo sapiens
Identifier: Q6ZPD8
Protein name: Diacylglycerol O-acyltransferase 2-like protein 6

Regulation collected from pathway and interaction resources:
AR (Androgen receptor) regulates transcription of DGAT2L6 [HTRIdb; PMID 20610535]

Intercellular roles and location: intracellular, transmembrane, transmembrane predicted